Ortholog: small nucleolar RNA SNORD110
KEGG ortholog K27129
Symbol: SNORD110, snoR14

Functional classification
  KEGG Orthology (KO) > Brite Hierarchies > Protein families: genetic information processing > Ribosome biogenesis
  KEGG Orthology (KO) > Brite Hierarchies > RNA family > Non-coding RNAs
  Ribosome biogenesis > Related small nucleolar RNAs > Box C/D snoRNAs > SnoRNAs act as guides for 2'-O-ribose methylation
  Non-coding RNAs > Small nucleolar RNA

Genes in model organisms
  Homo sapiens (human): SNORD110
  Mus musculus (house mouse): Snord110
  Arabidopsis thaliana (thale cress): AT1G06547, AT1G12015, AT1G19376, AT1G75166, AT2G20721, AT2G35387, AT3G01316, AT3G14475, AT3G24614, AT4G26365
  Rattus norvegicus (rat): Snord110

References
  Dieci G et al. Eukaryotic snoRNAs: a paradigm for gene expression flexibility. Genomics 94:83-8 (2009) doi:10.1016/j.ygeno.2009.05.002
